MNXR144754: Glycerol-3-phosphate O-acyltransferase

Reaction: 1000 1,2-diacyl-sn-glycerol 3-phosphate + 2000 ACP = 23.1 a stearoyl-[acp] + 1000 sn-glycerol 3-phosphate + 588.3 palmitoyl-[acyl-carrier protein] + 182.5 myristoyl-[acyl-carrier protein] + 871.8 Oleoyl-[acyl-carrier protein] + 268.2 11,12-methylene-octadecanoyl-[acyl-carrier protein] + 12.1 tetradecenoyl-[acyl-carrier protein] + 53.9 palmitoleoyl-[acyl-carrier protein]
Not balanced or not checked.
Compounds:
- 1,2-diacyl-sn-glycerol 3-phosphate (MNXM1107828; seedM:cpd11422), C5H5O8P*2, charge -2, SMILES [*]C(=O)OCC(COP(=O)([O-])[O-])OC([*])=O
- ACP (MNXM740696; seedM:cpd11493)
- a stearoyl-[acp] (MNXM6439; metacycM:Stearoyl-ACPs), C32H59N3O9PS*2, charge -1, SMILES [*]N[C@@H](COP(=O)([O-])OCC(C)(C)[C@@H](O)C(=O)NCCC(=O)NCCSC(=O)CCCCCCCCCCCCCCCCC)C([*])=O
- sn-glycerol 3-phosphate (MNXM66; chebi:57597), C3H7O6P, charge -2, SMILES O=P([O-])([O-])OC[C@H](O)CO
- palmitoyl-[acyl-carrier protein] (MNXM728536; chebi:5697), C16H31OS*, charge 0, SMILES [*]SC(=O)CCCCCCCCCCCCCCC
- myristoyl-[acyl-carrier protein] (MNXM728548; chebi:50651), C14H27OS*, charge 0, SMILES [*]SC(=O)CCCCCCCCCCCCC
- Oleoyl-[acyl-carrier protein] (MNXM728703; keggC:C01203), C18H33OS*, charge 0, SMILES [*]SC(=O)CCCCCCC/C=C\CCCCCCCC
- 11,12-methylene-octadecanoyl-[acyl-carrier protein] (MNXM8008; seedM:cpd16238)
- tetradecenoyl-[acyl-carrier protein] (MNXM9144; seedM:cpd16234)
- palmitoleoyl-[acyl-carrier protein] (MNXM997; chebi:76518), C16H29OS*, charge 0, SMILES [*]SC(=O)CCCCCCC/C=C\CCCCCC

The same reaction in each source database:
- ModelSEED rxn11353 (Glycerol-3-phosphate O-acyltransferase; rll_603): Glycerol-3-phosphate + 0.1825 Myristoyl-ACP + 0.5883 hexadecanoyl-acp + 0.8718 Octadecenoyl-ACP + 0.0231 Stearoyl-[acyl-carrier protein] + 0.0121 tetradecenoyl-[acyl-carrier protein] + 0.0539 hexadecenoyl-[acyl-carrier protein] + 0.2682 11,12-methylene-octadecanoyl-[acyl-carrier protein] = 1,2-diacyl-sn-glycerol 3-phosphate + 2 ACP
